Possible Homo sapiens genes, matched automatically to the figure's text: ALDH1A1, RARA, RARB
Possible Mus musculus genes, matched automatically to the figure's text: Aldh1a1, oh, H20, Rara, Rarb

Caption: Biological processes affected by ALDH1A1 or ALDH1A3 function.A. Inhibition of ROS production. Chemotherapeutics and radiation produce elevated levels of oxidative stress in cancer cells as part of their treatment effect; the “ROS scavenging” activity of ALDH could protect cancer cells against these therapeutic approaches by maintaining ROS at low levels. Attenuation of ALDH activity has been shown to accumulate ROS in CSCs, leading to DNA damage and apoptosis .B. Detoxification of reactive aldehydes to carboxylic acids is a natural trait of both enzymes. Oxidative stress damages DNA and proteins as long as it triggers lipid peroxidation of cellular phospholipids yielding over 200 species of reactive aldehydes. ALDH1A1 and ALDH1A3 detoxify them and protect the cell, leading to the detoxification of commonly used anticancer treatment regimens .C. Retinoid acid production. Alcohol dehydrogenases control the reversible conversion of retinol to retinal. Retinal is subsequently metabolized irreversibly to retinoic acid (RA) (all-trans, 9-cis, 13-cis) under control of ALDH1A1, ALDH1A2, ALDH1A3 and ALDH8A1 , . RA acts as a signalling molecule to regulate gene transcription, leading to changes in cellular differentiation and proliferation .D. Retinoid acid-mediated signalling. In the classic pathway (blue arrow) after entering the nucleus, RA is a ligand for heterodimer formed by nuclear retinoic acid receptor (RARα) and retinoid X receptor (RXRs), which anneals to DNA via a conserved DNA-binding domain at two RA responsive element sites (RARE and RXRE) . These responsive elements are found in promoters of many retinoid-inducible genes, and transcriptional activation occurs upon binding the RAR/ RXR complex to them . The RARs do not bind DNA alone, but RXR can bind DNA as a homodimer. In the absence of ligands, the RAR/ RXR complex still acts as a transcriptional repressor, thanks to bound corepressors, resulting in deacetylation of histones and thus repressing transcription of the target genes . Conversely, after RA binding, conformational changes and subsequent binding to coactivators (SRC or histone acetylases) lead to histone acetylation and transcriptional activation . In the non-classic pathway (red arrows), RA has multiple targets. It can bind to RXR and peroxisome-proliferator-activated receptor β/δ (PPARβ/δ) heterodimers or RXR and ERα heterodimers and trigger the expression of its downstream target genes like AKT or c-MYC, respectively. RA can also bind with the RARα monomer (green arrow) outside of the nucleus and activate the PI3K/AKT pathway , . The activation of the AKT, c-MYC or PI3K/AKT pathway leads to marked changes in cellular differentiation and proliferation, tumorigenesis, stemness and resistance to therapy .Abbreviations: ER – estrogen receptor, PPARβ/δ - peroxisome-proliferator-activated receptor β/δ, RAR - retinoic acid receptor, RXR - retinoid X receptor, ROS - reactive oxygen species. (For interpretation of the references to colour in this figure legend, the reader is referred to the web version of this article.)
Paper: Aldehyde dehydrogenase 1A1 and 1A3 isoforms – mechanism of activation and regulation in cancer. M. Poturnajova, et al. Cell Signal. 2021 Nov;87:110120. PMC8505796, F1
Pathway figure: Aldehyde dehydrogenase 1A1 and 1A3 isoforms – mechanism of activation and regulation in cancer
